One subsystem of Nogales2020 - Genome-scale metabolic network of Pseudomonas putida (iJN1462) (BioModels BIOMD0000001093), a genome-scale metabolic model of Pseudomonas putida: 17 reactions and 17 genes.
The model assigns no subsystems; reactions are grouped by the KEGG pathway of their KEGG reaction, so a group may be only a fragment of its pathway.

1. L-aspartate oxidase, EC 1.4.3.16
   L-Aspartate + O2 -> Hydrogen peroxide + H+ + Iminoaspartate  (cytosol)
   Genes: nadB [PP_1426]

2. Quinolinate synthase, EC 2.5.1.72
   Dihydroxyacetone phosphate + Iminoaspartate -> 2 H2O + Phosphate + Quinolinate  (cytosol)
   Genes: nadA [PP_1231]

3. Nicotinate-nucleotide diphosphorylase (carboxylating), EC 2.4.2.19
   2 H+ + 5-Phospho-alpha-D-ribose 1-diphosphate + Quinolinate -> CO2 + Nicotinate D-ribonucleotide + Diphosphate  (cytosol)
   Genes: nadC [PP_0787]

4. Nicotinate-nucleotide adenylyltransferase, EC 2.7.7.18, 2.7.7.1
   ATP + H+ + Nicotinate D-ribonucleotide <-> Deamino-NAD+ + Diphosphate  (cytosol)
   Genes: nadD [PP_4810]

5. NAD synthase (nh3), EC 6.3.5.1, 6.3.1.5
   ATP + Deamino-NAD+ + Ammonium -> AMP + H+ + Nicotinamide adenine dinucleotide + Diphosphate  (cytosol)
   Genes: nadE [PP_4869]

6. NAD diphosphatase, EC 3.6.1.22, 3.6.1.9
   H2O + Nicotinamide adenine dinucleotide -> AMP + 2 H+ + NMN  (cytosol)
   Genes: nudC [PP_4029]

7. Nicotinamide-nucleotide adenylyltransferase, EC 2.7.7.18, 2.7.7.1
   ATP + H+ + NMN -> Nicotinamide adenine dinucleotide + Diphosphate  (cytosol)
   Genes: nadD [PP_4810]

8. Nicotinamide-nucleotide amidase, EC 3.5.1.42
   H2O + NMN -> Ammonium + Nicotinate D-ribonucleotide  (cytosol)
   Genes: pncC [PP_1628]

9. NAD kinase, EC 2.7.1.23
   ATP + Nicotinamide adenine dinucleotide -> ADP + H+ + Nicotinamide adenine dinucleotide phosphate  (cytosol)
   Genes: ppnK [PP_2012]

10. NAD nucleosidase, EC 3.5.1.-, 3.2.2.5, 3.2.2.6
   H2O + Nicotinamide adenine dinucleotide -> ADPribose + H+ + Nicotinamide  (cytosol)

11. NAD transhydrogenase, EC 1.6.1.3, 1.6.1.2, 1.6.1.1
   Nicotinamide adenine dinucleotide + Nicotinamide adenine dinucleotide phosphate - reduced -> Nicotinamide adenine dinucleotide - reduced + Nicotinamide adenine dinucleotide phosphate  (cytosol)
   Genes: (pntB [PP_0155] and pntAA [PP_0156]) or sthA [PP_2151]

12. Nicotinic acid mononucleotide pyrophosphorylase, EC 6.3.4.21
   ATP + H2O + Nicotinate + 5-Phospho-alpha-D-ribose 1-diphosphate -> ADP + Nicotinate D-ribonucleotide + Phosphate + Diphosphate  (cytosol)
   Genes: pncB [PP_4868]

13. 6 hydroxynicotinic acid monooxygenase, EC 1.14.13.114
   6-Hydroxynicotinate + 2 H+ + Nicotinamide adenine dinucleotide - reduced + O2 -> CO2 + 2,5-Dihydroxypyridine + H2O + Nicotinamide adenine dinucleotide  (cytosol)
   Genes: nicC [PP_3944]

14. 2 5 dihydroxypyridine dioxygenase, EC 1.13.11.9
   2,5-Dihydroxypyridine + O2 -> H+ + N-Formyl maleamic acid  (cytosol)
   Genes: nicX [PP_3945]

15. N Formyl maleate deformylase, EC 3.5.1.106
   H2O + N-Formyl maleamic acid -> Formate + H+ + Maleamate  (cytosol)
   Genes: nicD [PP_3943]

16. Pyrazinamidase, EC 3.5.1.107
   H2O + Maleamate -> Maleate + Ammonium  (cytosol)
   Genes: nicF [PP_3941]

17. Maleate cis trans isomerase, EC 5.2.1.1
   Maleate <-> Fumarate  (cytosol)
   Genes: nicE [PP_3942]

Genes: nadB, nicE, nudC, ppnK, nadE, pntB, pntAA, sthA, pncB, nicD, nadD, pncC, nadC, nicX, nicF, nadA, nicC

Subsystem: Nicotinate and nicotinamide metabolism